# naringenin degradation protein FdeH
KEGG ortholog K26182
Symbol: fdeH

Reactions catalysed
- 5,7,8-Trihydroxy-2-(4-hydroxyphenyl)-2,3-dihydro-4H-chromen-4-one <=> (2E,4E)-2,4-Dihydroxy-4-[6-(4-hydroxyphenyl)-2,4-dioxodihydro-2H-pyran-3(4H)-ylidene]but-2-enoate (R13075)

Pathways
- Degradation of flavonoids (map00946)

References
- Marin AM et al. Naringenin degradation by the endophytic diazotroph Herbaspirillum seropedicae SmR1. Microbiology (Reading) 159:167-175 (2013) doi:10.1099/mic.0.061135-0
- Maria Marin A et al. Genetic and functional characterization of a novel meta-pathway for degradation of naringenin in Herbaspirillum seropedicae SmR1. Environ Microbiol 18:4653-4661 (2016) doi:10.1111/1462-2920.13313
